Organism: Rattus norvegicus
Source: UbiBrowser, known E3 ligase substrates

Substrates (1):
- Tnni3 (troponin I3, cardiac type): PMID 22199232

E3 family: RING
E3 ubiquitin ligase: Trim63 (tripartite motif containing 63)
